One subsystem of Published model iCB925, a genome-scale metabolic model of an organism that the file does not name: 3 reactions and 3 genes.
The model file names no subsystems; reactions are grouped by the subsystem or pathway that their identifiers have in BiGG, VMH, KEGG or MetaCyc, so a group may be only a fragment of its pathway.

- 2 glx + h -> 2h3oppan + co2 in the cytoplasm. Glyoxalate carboligase (EC 4.1.1.47), encoded by Cbei_0217.
- atp + glyc-R -> 3pg + adp + h in the cytoplasm. Glycerate kinase (EC 2.7.1.31), encoded by Cbei_4479.
- glx + h + nadh -> glyclt + nad in the cytoplasm. Glycolate dehydrogenase (NAD) (EC 1.1.1.26, 1.1.1.29, 1.1.1.79), encoded by Cbei_1946.

Genes: Cbei_0217, Cbei_4479, Cbei_1946

Subsystem: Glyoxylate Metabolism